Complex: Tp53-BAK1 complex
Species: Mus musculus
Database: CORUM
Functions: apoptotic process; mitochondrion
Purification: coimmunoprecipitation
Reference: PMID 12667443

Subunits (2):
- Bak1 (BCL2-antagonist/killer 1): Bcl-2 homologous antagonist/killer 
- Trp53 (transformation related protein 53): Cellular tumor antigen p53
